Target: protein tyrosine phosphatase non-receptor type 1
Class: enzyme
Family: Protein tyrosine phosphatases non-receptor type (PTPN)
Genes: human PTPN1; mouse Ptpn1; rat Ptpn1

Ligands:
(+)-4 enantiomer  [PMID: 39046805] (inhibitor, inhibition; pKi 8.6; human; PMID 39046805)
(+)-4 enantiomer  [PMID: 39046805] (inhibitor, inhibition; pIC50 9.1; human; PMID 39046805)
HPN (inhibitor, inhibition, selective; pIC50 6.2; human; PMID 23364683)
I-C11 (inhibitor, inhibition; pIC50 4.9; human; PMID 18056643)
NC1 (inhibitor, inhibition; pKi 5.1; human; PMID 30979725)
PTPN1/2 PROTAC X1 (inhibitor, binding; pIC50 9.8; human; PROTAC degrader)
chlorogenic acid (inhibitor, inhibition; pIC50 5.0; human; PMID 34246920)
compound 182 [PMID: 37500611] (inhibitor, inhibition; pKi 9.5; human; PMID 37500611)
compound 182 [PMID: 37500611] (inhibitor, inhibition; pIC50 9.2; human; PMID 37500611)
compound 7b [Haftchenary et al., 2013] (inhibitor, inhibition; pIC50 5.3; human)
tegeprotafib (inhibitor, inhibition; pIC50 8.0-9.0; human)
trodusquemine (inhibitor, inhibition; pIC50 6.0; human; PMID 20075852)